A drug

[Properties]
Formula: C12H11N5O. HCl
Exact mass: 277.0730
Mol weight: 277.71

[Efficacy]
Cardiotonic

[Class]
Cardiovascular agent
DG01703  Cardiotonic
DG01757  Amrinone type cardiotonic
DG01507  Phosphodiesterase III inhibitor
DG01757  Amrinone type cardiotonic

Name of this drug: Pelrinone hydrochloride (USAN)
KEGG drug D05403

[Classification]
Drug groups > Cardiovascular agent > DG01703  Cardiotonic > DG01757  Amrinone type cardiotonic
Drug groups > Cardiovascular agent > DG01507  Phosphodiesterase III inhibitor > DG01757  Amrinone type cardiotonic

[Cross-references]
CAS: 89232-84-8
PubChem: 47207078
LigandBox: D05403
